A KEGG ortholog group

[Functional classification]
KEGG Orthology (KO) > Brite Hierarchies > Protein families: signaling and cellular processes > Ion channels
Ion channels > Voltage-gated cation channels > Transient receptor potential channel (TRP)

Name of this ortholog: polycystin 2L2
KEGG ortholog K04991
Symbol: PKD2L2

[Genes in model organisms]
Homo sapiens (human): PKD2L2
Mus musculus (house mouse): Pkd2l2
Rattus norvegicus (rat): Pkd2l2

[Cross-references]
GO: 0005262
TC: 1.A.5.2

[References]
Chen Y et al. Expression of Pkd2l2 in testis is implicated in spermatogenesis. Biol Pharm Bull 31:1496-500 (2008) doi:10.1248/bpb.31.1496
